naphtho(2,3-a)pyrene
Rattus norvegicus, Comparative Toxicogenomics Database, MeSH C501268

Interactions in context:
- naphtho(2,3-a)pyrene binds to and results in increased activity of AHR protein (PMID 11525907)
